MNXR95516: N-acetyllactosaminide beta-1,3-N-acetylglucosaminyltransferase, Golgi apparatus

Reaction: UDP (MNXM1102128) + Keratan sulfate II biosynthesis, precursor 5 (MNXM12016) = UDP-N-acetyl-alpha-D-glucosamine (MNXM1104529) + Keratan sulfate II biosynthesis, precursor 4 (MNXM12014)
Not balanced or not checked.
Compounds:
- UDP (MNXM1102128; chebi:58223), C9H11N2O12P2, charge -3, SMILES O=C1C=CN([C@@H]2O[C@H](COP(=O)([O-])OP(=O)([O-])[O-])[C@@H](O)[C@H]2O)C(=O)N1
- Keratan sulfate II biosynthesis, precursor 5 (MNXM12016; biggM:ksii_core2_pre5)
- UDP-N-acetyl-alpha-D-glucosamine (MNXM1104529; chebi:57705), C17H25N3O17P2, charge -2, SMILES CC(=O)N[C@H]1[C@@H](OP(=O)([O-])OP(=O)([O-])OC[C@H]2O[C@@H](N3C=CC(=O)NC3=O)[C@H](O)[C@@H]2O)O[C@H](CO)[C@@H](O)[C@@H]1O
- Keratan sulfate II biosynthesis, precursor 4 (MNXM12014; biggM:ksii_core2_pre4)

The same reaction in each source database:
- BiGG AG13T2g (N-acetyllactosaminide beta-1,3-N-acetylglucosaminyltransferase, Golgi apparatus): H+ + Keratan sulfate II biosynthesis, precursor 5 + UDP C9H11N2O12P2 = Keratan sulfate II biosynthesis, precursor 4 + UDP-N-acetyl-D-glucosamine
